A KEGG ortholog group

[Reactions catalysed]
- L-Ornithine + NADPH + H+ + Oxygen <=> N5-Hydroxy-L-ornithine + NADP+ + H2O (R10789)
- L-Ornithine + NADH + H+ + Oxygen <=> N5-Hydroxy-L-ornithine + NAD+ + H2O (R10790)

[Pathways]
- Biosynthesis of various siderophores (map00975)
- Metabolic pathways (map01100)
- Biosynthesis of secondary metabolites (map01110)

[Modules]
- Ferricrocin biosynthesis, ornithine => ferricrocin (M01070)
- Fusarinine C biosynthesis, ornithine => fusarinine C (M01071)

[Functional classification]
- Enzymes > 1. Oxidoreductases > 1.14  Acting on paired donors, with incorporation or reduction of molecular oxygen > 1.14.13  With NADH or NADPH as one donor, and incorporation of one atom of oxygen into the other donor > 1.14.13.195  L-ornithine N5-monooxygenase (NADPH)
- Enzymes > 1. Oxidoreductases > 1.14  Acting on paired donors, with incorporation or reduction of molecular oxygen > 1.14.13  With NADH or NADPH as one donor, and incorporation of one atom of oxygen into the other donor > 1.14.13.196  this ortholog [NAD(P)H]

This ortholog is L-ornithine N5-monooxygenase.
KEGG ortholog K10531
Symbol: pvdA, SIDA
EC: 1.14.13.195, 1.14.13.196

[Genes in model organisms]
- Schizosaccharomyces pombe (fission yeast): sib2
- Pseudomonas aeruginosa PAO1: pvdA

[Cross-references]
- COG: COG3486
- GO: 0031172

[References]
- Ge L and Seah SY. Heterologous expression, purification, and characterization of an l-ornithine N(5)-hydroxylase involved in pyoverdine siderophore biosynthesis in Pseudomonas aeruginosa. J Bacteriol 188:7205-10 (2006) PMID:17015659 [EC:1.14.13.195]
- Franceschini S et al. Structural insight into the mechanism of oxygen activation and substrate selectivity of flavin-dependent N-hydroxylating monooxygenases. Biochemistry 51:7043-5 (2012) PMID:22928747 [EC:1.14.13.196]
